Organism: Psychromonadaceae/Aeromonadales
Source: RegPrecise 3
Regulator type: Transcription factor
Regulation mode: repressor
Genomes: Psychromonas ingrahamii 37 (4 genes); Aeromonas hydrophila subsp. hydrophila ATCC 7966 (4 genes); Aeromonas salmonicida subsp. salmonicida A449 (4 genes)
Most common sites: ATTTGATAGCGCTATCTGAT, ATCTGATAGCGCTATCAAAT, ATTTGATAGCGCTATCAGAT, ATCAGATAGCGCTATCAAAT, GAAAGTTAGCGCTACCAGAT, CTGTGATAGCGCTATCATTT

Regulated gene orthologs, most conserved first:
- sgaR (Ascorbate utilization transcriptional regulator SgaR, LacI family): 3 of 3 genomes (Ping_2058, AHA_0174, ASA_4215)
- sgaA (Ascorbate-specific PTS system, EIIA component (EC 2.7.1.-)): 3 of 3 genomes (Ping_2057, AHA_0173, ASA_4216)
- sgaB (Ascorbate-specific PTS system, EIIB component (EC 2.7.1.69)): 3 of 3 genomes (Ping_2056, AHA_0172, ASA_4217)
- sgaT (Ascorbate-specific PTS system, EIIC component): 3 of 3 genomes (Ping_2055, AHA_0171, ASA_4218)

Regulog: SgaR - Psychromonadaceae/Aeromonadales
Biological process: Ascorbate utilization
Effector: Ascorbate-6-phosphate
Regulator family: LacI
